AKT inhibition in the central nervous system induces signaling defects resulting in psychiatric symptomatology
AKT inhibition in the central nervous system induces signaling defects resulting in psychiatric symptomatology. Apostolia-Maria Tsimberidou, et al. Cell Biosci. 2022;12:56. PMC9080159, F1

Model of the PI3K/AKT/mTOR pathway, showing the targets of pathway inhibitors. Type I PI3Ks are activated by binding via their regulatory subunits, the tyrosine phosphorylation sites of activated tyrosine kinase and other receptors in the plasma membrane. Activated PI3K catalyzes the phosphorylation of PIP2 (PI-(4,5)-P2) in the D3 position of the inositol ring to form PIP3 (PI-(3,4,5)-P3). The three AKT isoforms (AKT1, AKT2, and AKT3) translocate to the membrane by binding PIP3, where they undergo phosphorylation in the activation loop by PDK1 and in the C-terminal hydrophobic motif by mTORC2. Following this, activated AKT isoforms regulate mTORC1 and its downstream targets by multiple mechanisms. The activation of the pathway is reversed by multiple mechanisms. Prominent among these mechanisms is the removal of the D3 phosphate from the inositol ring of PIP3 by the lipid phosphatase PTEN. The targets of inhibitors of the pathway are also shown
